Relations of Homo sapiens D-mannose in Recon X, through Pathway Commons
Pathway Commons derived these pairs by rule from the database's reactions. Any PMIDs belong to those reactions, and may not test the pair.

D-mannose is produced from (alpha-D-mannosyl)7-beta-D-mannosyl-diacetylchitobiosyl-L-asparagine, isoform B (protein) [PMID 9592125, 10915796]; 1-(1,2,3,4,5-Pentahydroxypent-1-yl)-1,2,3,4-tetrahydro-beta-carboline-3-carboxylate [PMID 10493906]; alpha-D-Manp-(1->4)-beta-D-GlcpNAc [PMID 9384606].
D-mannose is used to produce 1-(1,2,3,4,5-Pentahydroxypent-1-yl)-1,2,3,4-tetrahydro-beta-carboline-3-carboxylate [PMID 10493906]; D-mannose 6-phosphate [PMID 7061426, 7150652, 8717435, 16906315]; IDP(3-) [PMID 7061426, 7150652, 8717435, 16906315]; dADP(3-) [PMID 7061426, 7150652, 8717435, 16906315].
D-mannose reacts with ITP(3-) [PMID 7061426, 7150652, 8717435, 16906315]; L-tryptophan [PMID 10493906]; dATP(4-) [PMID 7061426, 7150652, 8717435, 16906315].